Organism: Homo sapiens

Regulation collected from pathway and interaction resources:
AR (Androgen receptor) regulates transcription of [this gene product] [HTRIdb; PMID 20610535]
Binding partners, no direction known: AGTRAP [HINT, HuRI, IntAct; PMID 25910212, 25416956, 31515488, 32296183]; CMTM5 [HINT, HuRI, IntAct; PMID 25910212, 25416956, 31515488, 32296183]

Intercellular roles and location: intracellular

Target: MCEE
Identifier: Q96PE7
Protein name: Methylmalonyl-CoA epimerase, mitochondrial